A compound

## Properties
- Formula: C4H9N
- Exact mass: 71.0735
- Mol weight: 71.121

Name of this compound: 3-Buten-1-amine
KEGG compound C12244

## Cross-references
- PubChem: 14389
- ChEBI: 31108
- NIKKAJI: J674.246G
